A compound

Properties:
  Formula: C23H43N5O14
  Exact mass: 613.2807
  Mol weight: 613.61

Reactions:
  6'''-Deamino-6'''-hydroxyneomycin C + Oxygen <=> this compound + Hydrogen peroxide (R08902, EC 1.1.3.44)
  Neomycin C + 2-Oxoglutarate <=> this compound + L-Glutamate (R08903, EC 2.6.1.95)

Pathways:
  Neomycin, kanamycin and gentamicin biosynthesis (map00524)
  Biosynthesis of secondary metabolites (map01110)

Name of this compound: 6'''-Deamino-6'''-oxoneomycin C
KEGG compound C17589
Also called: 6'''-Oxoneomycin C; 6'''-Deamino-6'''-dehydro-6'''-oxoneomycin C

Cross-references:
  PubChem: 96023934
  ChEBI: 65098
